Pathway figure: Construction of asiatic acid-producing S
Paper: Modular reconstruction and multilevel regulation of Saccharomyces cerevisiae to drive the efficient synthesis of asiatic acid. Chen Sang, et al. Synth Syst Biotechnol. 2026 Jun;12(NA). PMC12963918, F1

Caption: Construction of asiatic acid-producing S. cerevisiae.Biosynthetic pathways of asiatic acid in S. cerevisiae. The blue arrow represents the path to overexpression. The pink arrow represents the path to weaken. ADH2, alcohol dehydrogenase; ALD6, acetaldehyde dehydrogenase; tHMG1, truncated hydroxyme thylglutaryl-CoA reductase; IDI1, isopentenyl diphosphatedelta-isomerase; ERG1V249H/L343A, squalene epoxidase mutant; IaAS1, α-AS from Ilex asprella; CYP716A83, oxidase at position C-28; CaCYP714E19, oxidase at position C-23; CaCYP716C11, oxidase at position C-2α; ERG7, lanosterol synthase; POS5, NADH kinase; IDP2, peroxisome NADP-dependent isocitrate dehydrogenase; MAE1, malate dehydrogenase; DGA1 acyl-CoA, diacylglycerol acyltransferase; ARE1, sterol acyltransferase; ARE2, sterol acyltransferase; YEH1: sterol ester hydrolase; YEH2, sterol ester hydrolase
